nfyc (ZFIN:ZDB-GENE-030131-2165)
GO-CAM causal activity model. Organism: Danio rerio.

Annotated activities:
- nfyc acts causally upstream of or within retina development in camera-type eye [PMID 15716491]